fdhD
Escherichia coli K-12 MG1655, RegulonDB 14.5

Location: 4086016-4086849, forward strand
Promoter sequences: the transcription start is the capital letter

Genes in order:
1. fdhD (b3895): sulfurtransferase for molybdenum cofactor sulfuration

Transcription units:
- fdhD; repressed by Nac. Weak evidence, PMID 31964733.
